Selenocysteinyl-tRNA(Sec) biosynthesis in Desulfitobacterium hafniense (strain Y51)

Class: Aminoacyl-tRNA biosynthesis

Sub-pathway: L-seryl-tRNA(Sec) from L-serine and tRNA(Sec)
Step 1 of 1: Serine--tRNA ligase, gene serS (DSY0008), UniProt Q252J5, EC 6.1.1.11
  tRNA(Ser) + L-serine + ATP = L-seryl-tRNA(Ser) + AMP + diphosphate + H(+) [RHEA:12292]
  tRNA(Sec) + L-serine + ATP = L-seryl-tRNA(Sec) + AMP + diphosphate + H(+) [RHEA:42580]
  Location: Cytoplasm
  Evidence for the pathway: by sequence model
